Activation, AhR leads to Increase, Early Life Stage Mortality
Key event relationship 984, AOP-Wiki
Upstream event: Activation, AhR
Downstream event: Increase, Early Life Stage Mortality

Taxa (evidence): chicken (high), Japanese quail (high), Ring-necked pheasant (high), turkey (high), bobwhite quail (high), American kestrel (high), Double-crested cormorant (high), Eastern bluebird (high), zebrafish (high), Fundulus heteroclitus (high), Mus musculus (high), Oncorhynchus mykiss (moderate), Xenopus laevis (low), rat (high)
Life stages: Embryo (high), Development (high)
Sex: Unspecific (high)

Part of:
- Aryl hydrocarbon receptor activation leading to early life stage mortality, via increased COX-2 (AOP 21)
- Aryl hydrocarbon receptor activation leading to early life stage mortality, via reduced VEGF (AOP 150)
- Aryl hydrocarbon receptor activation leading to early life stage mortality via sox9 repression induced impeded craniofacial development (AOP 455)
- Aryl hydrocarbon receptor activation leading to early life stage mortality via sox9 repression induced cardiovascular toxicity (AOP 456)

Description:
The aryl hydrocarbon receptor is commonly known for its involvement in xenobiotic metabolism and clearance, but it also regulates a number of endogenous processes including angiogenesis, immune responses, neuronal processes, metabolism, and development of numerous organ systems (Duncan et al., 1998; Emmons et al., 1999; Hahn et al 2002; Lahvis and Bradfield, 1998). Strong AHR agonists that cause sustained AHR activation interfere with the receptor's endogenous role in embryogenesis, which causes numerous developmental abnormalities and ultimately leads to embryonic death (Kopf and Walker 2009; Carreira et al 2015).
It's important to note that his relationship only applies to AHR agonists that cause sustained AHR activation. Strong AHR agonists that are rapidly metabolized, such as polycyclic aromatic hydrocarbons, only cause transient AHR activation leading to an alternate mode of toxicity.
This Key Event Relationship describes the indirect link between the Molecular Initiating Event (activation of the AhR) and the Adverse Outcome (increased early life stage mortality).

Biological plausibility:
AHR Ligand Binding Domain
- Mammalian and avian sensitivity to DLCs ultimately comes down to the identity of two particular amino acids in the ligand binding domain (LBD) of the AHR: positions 375 and 319 in mice and 380 and 324 in birds.
- A 10-fold difference between two strains of mice (non-responsive DBA/2 mouse, and responsive C57BL/6 14 mouse) in CYP1A induction, lethality and teratogenicity following TCDD exposure (Poland et al. 1976), was attributed to a single nucleotide polymorphism at position 375 (Ema et al. 1994; Poland et al. 1994; Poland and Knutson 1982).
- Several other studies reported the importance of this amino acid in birds and mammals (Backlund and Ingelman-Sundberg 2004; Ema et al. 1994; Karchner et al. 2006; Murray et al. 2005; Pandini et al. 2007; Pandini et al. 2009; Poland et al. 1994; Ramadoss and Perdew 2004).
- The amino acid at position 319 plays an important role in ligand-binding affinity to the AHR and transactivation ability of the AHR, due to its involvement in LBD cavity volume and its steric effect (Pandini et al. 2009).
- Mutation at position 319 in the mouse eliminated AHR DNA binding (Pandini et al. 2009).
Using AHR LBD Constructs to Determine Avian Sensitivity
- Using chimeric AHR1 constructs combining three AHR1 domains (DBD, LBD and TAD) from the chicken (highly sensitive to DLC toxicity) and common tern (resistant to DLC toxicity), Karchner and colleagues (2006), showed that amino acid differences within the LBD were responsible for differences in TCDD sensitivity between the chicken and common tern.
- They specifically attributed positions 324 and 380 with differences in TCDD binding affinity and transactivation between the chicken (Ile324_Ser380) and common tern (Val324_Ala380) receptors.
- The LBD of over 85 bird species have since been analyzed to find that 6 amino acid residues differed among species (Farmahin et al. 2013; Head et al. 2008), but only positions 324 and 380 in the AHR1 LBD were associated with differences in DLC toxicity in ovo and AHR1-mediated gene expression in vitro (Farmahin et al. 2013; Head et al. 2008; Manning et al. 2012).
- Based on these results, avian species can be divided into one of three AHR1 types based on the amino acids found at positions 324 and 380 of the AHR1 LBD: type 1 (Ile324_Ser380; most sensitive), type 2 (Ile324_Ala380; moderately sensitive) and type 3 (Val324_Ala380; least sensitive) (Farmahin et al. 2013; Head et al. 2008; Manning et al. 2012).
- A sampling of bird species and their AHR LBD category is described in table 1. A list of 86 species and their subtype can be found in Farmahin et al. (2013).

Empirical evidence:
Mammals:
- AhR deficient strains of mice (Mus musculus) are unaffected by exposure to agonists of the AhR (Fernandez-Salguero et al 1996).
- Strains of mice that express AhRs with lesser affinity for agonists are more tolerant to adverse effects of exposure relative to strains of mice that express AhRs with greater affinity for agonists (Bisson et al 2009; Ema et al 1993).
Birds:
Binding of dioxin-like compounds (DLCs) to avian AHR1 (Farmahin et al. 2014; Karchner et al. 2006) and AHR1-mediated transactivation measured using luciferase reporter gene (LRG) assays have been demonstrated in domestic and wild species of birds (Farmahin et al. 2012; Farmahin et al. 2013b; Fujisawa et al. 2012; Lee et al. 2009; Manning et al. 2012; Mol et al. 2012), and binding affinity was found to be strongly correlated with embryotoxicity (Manning et al. 2012) .
Fish:
- Knockdown of the AhR2 prevents mortality following exposure to agonist of the AhR in fishes (Clark et al 2010; Hanno et al 2010; Prasch et al 2003; Van Tiem & Di Giulio 2011). Relative potencies of dioxin-like compounds for activation of AHR2 alpha of rainbow trout (Oncorhynchus mykiss) is predictive of relative potencies for early life stage mortality (Abnet et al 1999).
- AhR2-mediated transactivation measured using luciferase reproter gene (LRG) assays have been demonstrated in 8 species of freshwater and marine fishes to strongly correlate with early life stage mortality (Doering et al 2018). However, AhR1-mediated transactivation does not (Doering et al 2018). Further, the slope and y-intercept for the relationship between AhR2-mediated transactivation and early life stage mortality in fishes are not statistically different from the slope and y-intercept for the relatoinship between AhR1-mediated transactivatoin and embryotoxicity (Doering et al 2018).
Amphibians:
- AhR1s of amphibians studied to date are insensitive to activation by dioxin-like compounds in vitro, while amphibians studies to date are extremely tolerant to adverse effects of exposure to dioxin-like compounds in vivo (Jung et al 1997; Lavine et al 2005; Shoots et al 2015).
Invertebrates:
- Chemicals that activate the AhR of vertebrates are not known to bind AhRs of invertebrates and increased mortality in invertebrates has never been observed as a result of exposure to these agonists (Hahn 2002; Hahn et al 1994).

Uncertainties and inconsistencies:
Interestingly, interference with endogenous AHR functions, either by knock-out or by agonist exposure during early development, causes similar cardiac abnormalities (Carreira et al 2015). Although this is counterintuitive, it demonstrates that the AHR has an optimal window of activity, and deviation either above or below this range results in toxicity.
Uncertainites:
- Only limited AhR activation information and mortality information is currently available for reptiles and amphibians.
- Despite decades of research into the molecular initiating event (i.e., binding of chemicals to the AhR) and resulting adverse outcomes (i.e. mortality), less is known about the precise cascade of key events that link activation of the AhR to the adverse outcome (Doering et al 2016).
- However, hundreds to thousands of different genes are regulated, either directly or indirectly, by activation of the AhR, which presents major uncertainties in the precise pathway of key events or whether perturbation to multiple pathways is the cause of mortality (Brinkmann et al 2016; Doering et al 2016; Huang et al 2014; Li et al 2013; Whitehead et al 2010).
- Despite these uncertainties in the AOP, considerable research has investigated the indirect relationship between activation of the AhR and increased mortality among different chemicals, species, and taxa (Doering et al 2013).
Inconsistencies:
- There are no currently known inconsistencies between AhR activation and increased mortality among vertebrates.

Quantitative understanding:
Birds:
The predictive ability of an LRG assay measuring induction of AHR1-mediated gene expression in cells transfected with different avian AHR1 expression vectors was demonstrated by linear regression analysis comparing log-transformed LD50 values obtained from the literature to log-transformed PC20 values from the LRG assay (Farmahin et al. 2013b; Manning et al. 2012). PC20 values represent the concentration of DLC that elicited 20% of the TCDD maximal response, and were calculated according to the procedure described in OECD guideline 455 (OECD 2009). LD50 values used in regression analyses were obtained from the literature. As shown in the linear regression analysis (Figure 1), logLD50 values were associated with logPC20 and a significant relationship (R2 = 0.93, p < 0.0001) was observed. Thus, to predict the in ovo LD50 for a given species and DLC, one could use the species’ AHR1 LBD sequence to design an AHR1 expression vector, measure the PC20 of the DLC in the LRG assay, and use the regression to obtain an LD50 value.
Figure 1. Linear regression analysis comparing LD50 values with PC20 (logLD50 = 0.79logPC20 + 0.51) values derived from luciferase reporter gene (LRG) assay concentration-response curves. Open symbols represent LRG data from wild-type chicken, ring-necked pheasant or Japanese quail AHR1 expression vectors. Closed symbols represent LRG data from mutant AHR1 (Source: Manning, G. E. et al. (2012). Toxicol. Appl. Pharmacol. 263(3), 390-399.)
Mammals:
A quantitative model has been developed linking in silico activation of the AhR with acute lethality (measured as dose to cause 50 % lethality; LD50) among 7 species of mammals with an R2 of 0.99 (Wang et al 2013). The model is described in detail by Wang et al (2013). The model is described as:
If steric (LJ12-6) < 0 then Log (LD50) = 13.273Log(NOQ) + 5.167Log(-Steric(PLP))-0.157Log(-steric(LJ12-6))-1.799Log(-(H-bond))-24.625
If steric (LJ12-6) > 0 then Log (LD50) = 13.273Log(NOQ) + 5.167Log(-Steric(PLP))+0.157Log(-steric(LJ12-6))-1.799Log(-(H-bond))-24.625
Fishes:
Limited information is currently available across fishes. However, a quantitative model has been developed linking in vitro activation of the AhR2 alpha in transfected COS-7 cells (meaured as concentration to cause 50 % effect; EC50) with early life stage mortality (measured as dose to cause 50 % lethality; LD50) for rainbow trout (Oncorhynchus mykiss) across 6 chemicals with an R2 of 0.81 (Abnet et al 1999). The model is described in detail by Abnet et al (1999). The model is described as:
LD50 = 1.57*(EC50)-0.2418
Amphibians and reptiles:
No quantitative models are currently available for amphibians or reptiles.

Taxonomic applicability:
- Overall, this KER is believed to be applicable to all vertebrates based on mortality as a result of exposure to known agonists of the AhR (Buckler et al 2015; Cohen-Barnhouse et al 2011; Elonen et al 1998; Johnson et al 1998; Jung et al 1997; Kopf & Walker 2009; Park et al 2014; Tillitt et al 2016; Toomey et al 2001; Walker et al 1991; Wang et al 2013; Yamauchi et al 2006; Zabel et al 1995).
- The correlation between AHR-mediated reporter gene activity and embryo death has been demonstrated in species of birds and fishes (Doernig et al 2018).
- Less is known about differences in binding affinity of AhRs and how this relates to sensitivity in reptiles or amphibians.
- Low binding affinity for DLCs of AhR1s of African clawed frog (Xenopus laevis) and axolotl (Ambystoma mexicanum) has been suggested as a mechanism for tolerance of these amphibians to DLCs (Lavine et al 2005; Shoots et al 2015).
- Among reptiles, only AhRs of American alligator (Alligator mississippiensis) have been investigated and little is known about the sensitivity of American alligator or other reptiles to DLCs (Oka et al 2016).
- Among fishes, great differences in sensitivity to DLCs are known both for AhRs and for embryos among species that have been tested (Doering et al 2013; 2014; 2018).
- Differences in binding affinity of the AhR2 have been demonstrated to explain differences in sensitivity to DLCs between sensitive and tolerant populations of Atlantic Tomcod (Microgadus tomcod) (Wirgin et al 2011).

References:
1. Backlund, M., and Ingelman-Sundberg, M. (2004). Different structural requirements of the ligand binding domain of the aryl hydrocarbon receptor for high- and low-affinity ligand binding and receptor activation. Mol. Pharmacol. 65(2), 416-425.
2. Ema, M., Ohe, N., Suzuki, M., Mimura, J., Sogawa, K., Ikawa, S., and Fujii-Kuriyama, Y. (1994). Dioxin binding activities of polymorphic forms of mouse and human arylhydrocarbon receptors. J. Biol. Chem. 269(44), 27337-27343.
3. Farmahin, R., Manning, G. E., Crump, D., Wu, D., Mundy, L. J., Jones, S. P., Hahn, M. E., Karchner, S. I., Giesy, J. P., Bursian, S. J., Zwiernik, M. J., Fredricks, T. B., and Kennedy, S. W. (2013). Amino acid sequence of the ligand-binding domain of the aryl hydrocarbon receptor 1 predicts sensitivity of wild birds to effects of dioxin-like compounds. Toxicol. Sci. 131(1), 139-152.
4. Head, J. A., Hahn, M. E., and Kennedy, S. W. (2008). Key amino acids in the aryl hydrocarbon receptor predict dioxin sensitivity in avian species. Environ. Sci. Technol. 42(19), 7535-7541.
5. Karchner, S. I., Franks, D. G., Kennedy, S. W., and Hahn, M. E. (2006). The molecular basis for differential dioxin sensitivity in birds: Role of the aryl hydrocarbon receptor. Proc. Natl. Acad. Sci. U. S. A 103(16), 6252-6257.
6. Manning, G. E., Farmahin, R., Crump, D., Jones, S. P., Klein, J., Konstantinov, A., Potter, D., and Kennedy, S. W. (2012). A luciferase reporter gene assay and aryl hydrocarbon receptor 1 genotype predict the embryolethality of polychlorinated biphenyls in avian species. Toxicol. Appl. Pharmacol. 263(3), 390-399.
7. Murray, I. A., Reen, R. K., Leathery, N., Ramadoss, P., Bonati, L., Gonzalez, F. J., Peters, J. M., and Perdew, G. H. (2005). Evidence that ligand binding is a key determinant of Ah receptor-mediated transcriptional activity. Arch. Biochem. Biophys. 442(1), 59-71.
8. Pandini, A., Denison, M. S., Song, Y., Soshilov, A. A., and Bonati, L. (2007). Structural and functional characterization of the aryl hydrocarbon receptor ligand binding domain by homology modeling and mutational analysis. Biochemistry 46(3), 696-708.
9. Pandini, A., Soshilov, A. A., Song, Y., Zhao, J., Bonati, L., and Denison, M. S. (2009). Detection of the TCDD binding-fingerprint within the Ah receptor ligand binding domain by structurally driven mutagenesis and functional analysis. Biochemistry 48(25), 5972-5983.
10. Poland, A., Glover, E., and Kende, A. S. (1976). Stereospecific, high affinity binding of 2,3,7,8-tetrachlorodibenzo-p-dioxin by hepatic cytosol. Evidence that the binding species is receptor for induction of aryl hydrocarbon hydroxylase. J. Biol. Chem. 251(16), 4936-4946.
11. Poland, A., and Knutson, J. C. (1982). 2,3,7,8-tetrachlorodibenzo-p-dioxin and related halogenated aromatic hydrocarbons: examination of the mechanism of toxicity. Annu. Rev. Pharmacol. Toxicol. 22, 517-554. 12. Poland, A., Palen, D., and Glover, E. (1994). Analysis of the four alleles of the murine aryl hydrocarbon receptor. Mol. Pharmacol. 46(5), 915-921.
13. Ramadoss, P., and Perdew, G. H. (2004). Use of 2-azido-3-[125I]iodo-7,8-dibromodibenzo-p-dioxin as a probe to determine the relative ligand affinity of human versus mouse aryl hydrocarbon receptor in cultured cells. Mol. Pharmacol. 66(1), 129-136.
14. Farmahin, R., Wu, D., Crump, D., Hervé, J.C., Jones, S.P., Hahn, M.E., Karchner, S.I., Giesy, J.P., Bursian, S.J., Zwiernik, M.J., Kennedy, S.W. (2012) Sequence and in vitro function of chicken, ring-necked pheasant, and Japanese quail AHR1 predict in vivo sensitivity to dioxins. Environ Sci Technol. 46(5), 2967-75.
15. Mimura, J., and Fujii-Kuriyama, Y. (2003). Functional role of AhR in the expression of toxic effects by TCDD. Biochimica et Biophysica Acta - General Subjects 1619, 263-268.
16. Wirgin, I., Roy, N. K., Loftus, M., Chambers, R. C., Franks, D. G., and Hahn, M. E. (2011). Mechanistic basis of resistance to PCBs in Atlantic tomcod from the Hudson River. Science 331, 1322-1325
17. Kopf, P. G., and Walker, M. K. (2009). Overview of developmental heart defects by dioxins, PCBs, and pesticides. J. Environ. Sci. Health C. Environ. Carcinog. Ecotoxicol. Rev. 27(4), 276-285.
18. Lavine, J.A.; Rowatt, A.J.; Klimova, T.; Whitington, A.J.; Dengler, E.; Beck, C.; Powell, W.H. 2005. Aryl hydrocarbon receptors in the frog Xenopus laevis: two AhR1 paralogs exhibit low affinity for 2,3,7,8-tetrachlorodibenzo-p-dioxin (TCDD). Toxicol. Sci. 88 (1), 60-72.
19. Shoots, J.; Fraccalvieri, D.; Franks, D.G.; Denison, M.S.; Hahn, M.E.; Bonati, L.; Powell, W.H. 2015. An aryl hydrocarbon receptor from the salamander Ambystoma mexicanum exhibits low sensitivity to 2,3,7,8-tetrachlorodibenzo-p-dioxin. Enviro. Sci. Technol. 49, 6993-7001.
20. Oka, K.; Kohno, S.; Ohta, Y.; Guillette, L.J.; Iguchi, T.; Katsu, Y. (2016). Molecular cloning and characterization of the aryl hydrocarbon receptors and aryl hydrocarbon receptor nuclear translocators in the American alligator. Gen. Comp. Endo. 238, 13-22.
21. Doering, J.A.; Giesy, J.P.; Wiseman, S.; Hecker, M. Predicting the sensitivity of fishes to dioxin-like compounds: possible role of the aryl hydrocarbon receptor (AhR) ligand binding domain. Environ. Sci. Pollut. Res. Int. 2013, 20(3), 1219-1224.
22. Doering, J.A.; Farmahin, R.; Wiseman, S.; Kennedy, S.; Giesy J.P.; Hecker, M. 2014. Functionality of aryl hydrocarbon receptors (AhR1 and AhR2) of white sturgeon (Acipenser transmontanus) and implications for the risk assessment of dioxin-like compounds. Enviro. Sci. Technol. 48, 8219-8226.
Abnet, C.C.; Tanguay, R.L.; Heideman, W.; Peterson, R.E. 1999. Transactivation activity of human, zebrafish, and rainbow trout aryl hydrocarbon receptors expressed in COS-7 cells: Greater insight into species differences in toxic potency of polychlorinated dibenzo-p-dioxin, dibenzofuran, and biphenyl congeners. Toxicol. Appl. Pharmacol. 159, 41-51.
Bisson, W.H.; Koch, D.C.; O’Donnell, E.F.; Khalil, S.M.; Kerkvliet, N.I.; Tanguay, R.L.; Abagyan, R.; Kolluri, S.K. 2009. Modeling of the aryl hydrocarbon receptor (AhR) ligand binding domain and its utility in virtual ligand screening to predict new AhR ligands. J. Med. Chem. 52, 5635-5641.
Brinkmann, M.; Koglin, S.; Eisner, B.; Wiseman, S.; Hecker, M.; Eichbaum, K.; Thalmann, B.; Buchinger, S.; Reifferscheid, G.; Hollert, H. 2016. Characterization of transcriptional responses to dioxins and dioxin-like contaminants in roach (Rutilus rutilus) using whole transcriptome analysis. Sci. Totl. Enviro. 541, 412-423.
Buckler J.; Candrl, J.S.; McKee, M.J.; Papoulias, D.M.; Tillitt, D.E.; Galat, D.L. Sensitivity of shovelnose sturgeon (Scaphirhynchus platorynchus) and pallid sturgeon (S. albus) early life stages to PCB-126 and 2,3,7,8-TCDD exposure. Enviro. Toxicol. Chem. 2015, 34(6), 1417-1424.
Clark, B.W.; Matson, C.W.; Jung, D.; Di Giulio, R.T. 2010. AHR2 mediates cardiac teratogenesis of polycyclic aromatic hydrocarbons and PCB-126 in Atlantic killifish (Fundulus heteroclitus). Aquat. Toxicol. 99, 232-240.
Doering, J.A.; Tang, S.; Peng, H.; Eisner, B.K.; Sun, J.; Giesy, J.P.; Wiseman, S.; Hecker, M. 2016. High conservation in transcriptomic and proteomic response of white sturgeon to equipotent concentrations of 2,3,7,8-TCDD, PCB 77, and benzo[a]pyrene. Enviro. Sci. Technol. 50 (9), 4826-4835.
Doering, J.A.; Giesy, J.P.; Wiseman, S.; Hecker, M. Predicting the sensitivity of fishes to dioxin-like compounds: possible role of the aryl hydrocarbon receptor (AhR) ligand binding domain. Environ. Sci. Pollut. Res. Int. 2013, 20(3), 1219-1224.
Doering, J.A.; Wiseman, S.; Giesy, J.P.; Hecjer, M. 2018. A cross-species quantitative adverse outcome pathway for activation of the aryl hydrocarbon receptor leading to early life stage mortality in birds and fishes. Environ. Sci. Technol. 52 (13), 7524-7533.
Dong, W.; Matsumura, F.; Kullman, S.W. (2010). TCDD induced pericardial edema and relative COX-2 expression in medaka (Oryzias latipes) embryos. Toxicol. Sci. 118 (1), 213-223.
Duncan, D.M.; Burgess, E.A.; Duncan, I. 1998. Control of distal antennal identity and tarsal development in Drosophila by spineless-aristapedia, a homolog of the mammalian dioxin receptor. Genes Dev. 12, 1290-1303.
Elonen, G.E.; Spehar, R.L.; Holcombe, G.W.; Johnson, R.D.; Fernandez, J.D.; Erickson, R.J.; Tietge, J.E.; Cook, P.M. Comparative toxicity of 2,3,7,8-tetrachlorodibenzo-p-dioxin to seven freshwater fish species during early life-stage development. Enviro. Toxico. Chem. 1998, 17, 472-483.
Ema, M.; Ohe, N.; Suzuki, M.; Mimura, J.; Sogawa, K.; Ikawa, S.; Fujii-Kuriyama, Y. 1993. Dioxin binding activities of polymorphic forms of mouse and human aryl hydrocarbon receptors. J. Biol. Chem. 269 (44), 27337-27343
Emmons, R.B.; Duncan, D.; Estes, P.A.; Kiefel, P.; Mosher, J.T.; Sonnenfeld, M.; Ward, M.P.; Duncan, I.; Crews, S.T. 1999. The spineless-aristapedia and tango bHLH-PAS proteins interact to control antennal and tarsal development in Drosophila. Development. 126, 3937-3945.
Farmahin, R.; Manning, G.E.; Crump, D.; Wu, D.; Mundy, L.J.; Jones, S.P.; Hahn, M.E.; Karchner, S.I.; Giesy, J.P.; Bursian, S.J.; Zwiernik, M.J.; Fredricks, T.B.; Kennedy, S.W. 2013. Amino acid sequence of the ligand-binding domain of the aryl hydrocarbon receptor 1 predicts sensitivity of wild birds to effects of dioxin-like compounds. Toxicol. Sci. 131 (1), 139-152.
Farmahin, R.; Wu, D.; Crump, D.; Herve, J.C.; Jones, S.P.; Hahn, M.E.; Karchner, S.I.; Giesy, J.P.; Bursian, S.J.; Zwiernik, M.J.; Kennedy, S.W. 2012. Sequence and in vitro function of chicken, ring-necked pheasant, and Japanese quail AHR1 predict in vivo sensitivity to dioxins. Enviro. Sci. Toxicol. 46 (5), 2967-2975.
Hahn, M.E. 2002. Aryl hydrocarbon receptors: diversity and evolution. Chemico-Biol. Interact. 141, 131-160.
Hahn, M.E.; Poland, A.; Glover, E.; Stegeman, J.J. 1994. Photoaffinity labeling of the Ah receptor: phylogenetic survey of diverse vertebrate and invertebrate species. Arch. Biochem. Biophys. 310, 218-228.
Huang, L.; Zuo, Z.; Zhang, Y.; Wu, M.; Lin, J.J.; Wang, C. 2014. Use of toxicogenomics to predict the potential toxic effects of benzo(a)pyrene on zebrafish embryos: Ocular developmental toxicity. Chemosphere. 108, 55-61.
Lahvis, G.P.; Bradfield, C.A. 1998. Ahr null alleles: distinctive or different? Biochem. Pharmacol. 56, 781-787.
Li, Z.; Xu, H.; Zheng, W.; Lam, S.H.; Gong, Z. 2013. RNA-sequencing analysis of TCDD-induced responses in zebrafish liver reveals high relatedness to in vivo mammalian models and conserved biological pathways. PLOS ONE. 8 (10), e77292.
Jung, R.E.; Walker, M.K. (1997). Effects of 2,3,7,8-tetrachlorodibenzo-p-dioxin (TCDD) on development of anuran amphibians. Enviro. Toxicol. Chem. 16 (2), 230-240.
Fernandez-Salquero, P.M.; Hilbert, D.M.; Rudikoff, S.; Ward, J.M.; Gonzalez, F.J. (1996). Aryl-hydrocarbon receptor-deficient mice are resistant to 2,3,7,8-tetrachlorodibenzo-p-dioxin-induced toxicity. Toxicol. Appl. Pharmacol. 140 (1), 173-179.
Karchner, S.I.; Franks, D.G.; Kennedy, S.W.; Hahn, M.E. 2006. The molecular basis for differential dioxin sensitivity in birds: Role of the aryl hydrocarbon receptor. Proc. Natl. Acad. Sci. USA. 103, 6252-6257.
Lavine, J.A.; Rowatt, A.J.; Klimova, T.; Whitington, A.J.; Dengler, E.; Beck, C.; Powell, W.H. 2005. Aryl hydrocarbon receptors in the frog Xenopus laevis: two AhR1 paralogs exhibit low affinity for 2,3,7,8-tetrachlorodibenzo-p-dioxin (TCDD). Toxicol. Sci. 88 (1), 60-72.
Johnson, R.D.; Tietge, J.E.; Jensen, K.M.; Fernandez, J.D.; Linnum, A.L.; Lothenbach, D.B.; Holcombe, G.W.; Cook, P.M.; Christ, S.A.; Lattier, D.L.; Gordon, D.A. Toxicity of 2,3,7,8-tetrachlorodibenzo-p-dioxin to early life stage brooke trout (Salvelinus fontinalis) following parental dietary exposure. Enviro. Toxicol. Chem. 1998, 17 (12), 2408-2421.
Kopf, P.G.; Walker, M.K. (2009). Overview of developmental heart defects by dioxins, PCBs, and pesticides. J. Environ. Sci. Health C. Environ. Carcinog. Ecotoxicol. Rev. 27 94), 276-285.
Manning G.E.; Farmahin, R.; Crump, D.; Jones, S.P.; Klein, J.; Konstantinov, A.; Potter, D.; Kennedy, S.W. 2012. A luciferase reporter gene assay and aryl hydrocarbon receptor 1 genotype predict the LD50 of polychlorinated biphenyls in avian species. Toxicol. Appl. Pharm. 263, 390-401.
Park, Y.J.; Lee, M.J.; Kim, H.R.; Chung, K.H.; Oh, S.M. Developmental toxicity of 2,3,7,8-tetrachlorodibenzo-p-dioxin in artificially fertilized crucian carp (Carassius auratus) embryo. Sci. Totl. Enviro. 2014, 491-492, 271-278.
Prasch, A.L.; Teraoka, H.; Carney, S.A.; Dong, W.; Hiraga, T.; Stegeman, J.J.; Heideman, W.; Peterson, R.E. 2003. Toxicol. Sci. Aryl hydrocarbon receptor 2 mediated 2,3,7,8-tetrachlorodibenzo-p-dioxin developmental toxicity in zebrafish. 76 (1), 138-150.
Shoots, J.; Fraccalvieri, D.; Franks, D.G.; Denison, M.S.; Hahn, M.E.; Bonati, L.; Powell, W.H. 2015. An aryl hydrocarbon receptor from the salamander Ambystoma mexicanum exhibits low sensitivity to 2,3,7,8-tetrachlorodibenzo-p-dioxin. Enviro. Sci. Technol. 49, 6993-7001.
Teraoka, H.; Kubota, A.; Kawai, Y.; Hiraga, T. (2008). Prostanoid signaling mediates circulation failure caused by TCDD in developing zebrafish. Interdis. Studies Environ. Chem. Biol. Resp. Chem. Pollut. 61-80.
Teraoka, H.; Okuno, Y.; Nijoukubo, D.; Yamakoshi, A.; Peterson, R.E.; Stegeman, J.J.; Kitazawa, T.; Hiraga, T.; Kubota, A. (2014). Involvement of COX2-thromboxane pathway in TCDD-induced precardiac edema in developing zebrafish. Aquat. Toxicol. 154, 19-25.
Tillitt, D.E.; Buckler, J.A.; Nicks, D.K.; Candrl, J.S.; Claunch, R.A.; Gale, R.W.; Puglis, H.J.; Little, E.E.; Linbo, T.L.; Baker, M. Sensitivity of lake sturgeon (Acipenser fulvescens) early life stages to 2,3,7,8-tetrachlorodibenzo-p-dioxin and 3,3’,4,4’,5-pentachlorobiphenyl. 2015. Enviro. Toxicol. Chem. DOI: 10.1002/etc.3614.
Van den Berg, M.; Birnbaum, L.; Bosveld, A.T.C.; Brunstrom, B.; Cook, P.; Feeley, M.; Giesy, J.P.; Hanberg, A.; Hasegawa, R.; Kennedy, S.W.; Kubiak, T.; Larsen, J.C.; van Leeuwen, R.X.R.; Liem, A.K.D.; Nolt, C.; Peterson, R.E.; Poellinger, L.; Safe, S.; Schrenk, D.; Tillitt, D.; Tysklind, M.; Younes, M.; Waern, F.; Zacharewski, T. Toxic equivalency factors (TEFs) for PCBs, PCDDs, PECDFs for human and wildlife. Enviro. Hlth. Persp. 1998, 106, 775-792.
Van Tiem, L.A.; Di Giulio, R.T. 2011. AHR2 knockdown prevents PAH-mediated cardiac toxicity and XRE- and ARE-associated gene induction in zebrafish (Danio rerio). Toxicol. Appl. Pharmacol. 254 (3), 280-287.
Wang, Y.; Wang, Q.; Wu, B.; Li, Y.; Lu, G. (2013). Correlation between TCDD acute toxicity and aryl hydrocarbon receptor structure for different mammals. Ecotox. Enviro. Saf. 89, 84-88.
Whitehead, A.; Triant, D.A.; Champlin, D.; Nacci, D. 2010. Comparative transcriptomics implicates mechanisms of evolved pollution tolerance in a killifish population. Molec. Ecol. 19, 5186-5203.
Carreira VS, Fan Y, Kurita H, Wang Q, Ko C-I, Naticchioni M, et al. (2015) Disruption of Ah Receptor Signaling during Mouse Development Leads to Abnormal Cardiac Structure and Function in the Adult. PLoS ONE 10(11): e0142440. doi:10.1371/journal.pone.0142440